Caption: (A) Some important therapeutic uses of Withania somnifera with few proposed mode of actions (Dar et al., ); (B) Possible metabolic pathway for withanolides and glycowithanolides (withanosides) production (Senthil et al., ; Dhar et al., ; Sabir et al., ; Singh et al., ) [GA-3P, glyceraldehyde-3-phosphate; MEP, 2-methyl- D-erythritol 4-phosphate; DMAPP, dimethylalyl pyrophosphate; IPP, isopentenyl pyrophosphate; IPPI, isopentenyl diphosphate isomerise; HMG-CoA, 3-hydroxy-3-methylglutaryl-coenzyme A; DXP, 1-deoxy-D-xylulose 5-phosphate; MVAPK, mevalonate phosphate kinase; MVAPP, diphosphomevalonate decarboxylase; CDP-ME, 4-diphospho-cytidyl-2-methyl-D-erythritol; CMS, 4-(cytidine-5-diphospho)-2-C-tmethyl-Derythritol synthase; CMK, 4-(cytidine-5-diphospho)-2-C-methyl-D-erythritol kinase, CDP-MEP, 2-C-methyl- D-erythritol-2-phosphate; MCS, 2-C-methyl-D-erythritol-2,4-cyclodiphosphate synthase; HDS, Hydroxy methyl butenyl 4- diphosphate synthase; HMBPP, Hydroxy methyl butenyl 4-diphosphate; HDR, Hydroxy methyl butenyl 4-diphosphate reductase].
Paper: Withania somnifera: Advances and Implementation of Molecular and Tissue Culture Techniques to Enhance Its Application. Vibha Pandey, et al. Front Plant Sci. 2017;8:1390. PMC5552756, F1
Pathway figure: Withania somnifera: Advances and Implementation of Molecular and Tissue Culture Techniques to Enhance Its Application
